RN7SL568P (Homo sapiens): relations recorded in Comparative Toxicogenomics Database

RN7SL568P is affected by testosterone [PMID 33359661].